A compound

## Properties
* Formula: C10H15NO3
* Exact mass: 197.1052
* Mol weight: 197.23

## Reactions
* S-Adenosyl-L-methionine + L-Adrenaline <=> S-Adenosyl-L-homocysteine + this compound (R02920, EC 2.1.1.6)
* this compound + H2O + Oxygen <=> 3-Methoxy-4-hydroxyphenylglycolaldehyde + Hydrogen peroxide + Methylamine (R04894, EC 1.4.3.4)

## Pathways
* Tyrosine metabolism (map00350)
* Metabolic pathways (map01100)

Name of this compound: L-Metanephrine
KEGG compound C05588

## Cross-references
* PubChem: 7913
* ChEBI: 6270
* NIKKAJI: J363.335G
